CAMSAP1: innate immunity interactions
Curated in InnateDB. Organism: Homo sapiens.

- EGR1 interacts with CAMSAP1 (physical association; CAMSAP1 dna). chromatin immunoprecipitation assay, prostate cancer cell line, PMID 19032775